Carbenoxolone
Rattus norvegicus, Comparative Toxicogenomics Database, MeSH D002229

Carbenoxolone results in decreased activity of protein:
- Hsd11b1, Hsd11b2 (PMID 23814014)
- Sgk1 (PMID 16533503)

Carbenoxolone affects the activity of protein:
- Srebf1 (PMID 31077719)

Interactions in context:
- [[lead acetate results in increased abundance of Lead] which co-treated with Carbenoxolone] results in increased expression of BAX protein (PMID 33242459)
- [[lead acetate results in increased abundance of Lead] which co-treated with Carbenoxolone] results in decreased expression of BCL2 protein (PMID 33242459)
- Carbenoxolone promotes the reaction [[lead acetate results in increased abundance of Lead] which results in increased cleavage of CASP3 protein] (PMID 33242459)
- Carbenoxolone promotes the reaction [[lead acetate results in increased abundance of Lead] which results in increased cleavage of CASP9 protein] (PMID 33242459)
- GJA1 protein inhibits the reaction [Carbenoxolone results in decreased uptake of lead acetate] (PMID 26926986)
- Carbenoxolone inhibits the reaction [Sodium Glutamate results in increased secretion of INS1 protein] (PMID 31077719)
- Carbenoxolone inhibits the reaction [11-dehydrocorticosterone results in increased expression of SGK1 mRNA] (PMID 16533503)
- Carbenoxolone affects the reaction [Sodium Glutamate affects the expression of SLC2A4 mRNA] (PMID 31077719)
- Carbenoxolone affects the reaction [Sodium Glutamate affects the expression of SLC2A4 protein] (PMID 31077719)
- Carbenoxolone affects the reaction [Sodium Glutamate affects the expression of SREBF1 mRNA] (PMID 31077719)
- Carbenoxolone inhibits the reaction [Sodium Glutamate results in decreased expression of UBE2I protein] (PMID 31077719)

Effects on cell and tissue processes:
- Carbenoxolone results in increased apoptotic DNA fragmentation, in Placenta (PMID 11090465)
- Carbenoxolone promotes the reaction [[lead acetate results in increased abundance of Lead] which results in increased apoptotic process], in Myocytes, Cardiac, Cell Line (PMID 33242459)
- Carbenoxolone results in increased apoptotic process, in Placenta (PMID 11090465)
- Carbenoxolone inhibits the reaction [Sodium Glutamate results in increased corticosteroid hormone secretion], in Plasma (PMID 31077719)
- Carbenoxolone inhibits the reaction [[Sodium Glutamate results in increased corticosteroid hormone secretion] which results in increased abundance of Corticosterone], in Plasma (PMID 31077719)
- Carbenoxolone inhibits the reaction [[Oxygen deficiency co-treated with Glucose deficiency] results in increased gamma-aminobutyric acid metabolic process], in CA1 Region, Hippocampal, Interneurons, GABAergic Neurons (PMID 25966616)
- Carbenoxolone results in decreased gap junction hemi-channel activity, in Hepatocytes, Cells, Cultured (PMID 28687253)
- [Carbenoxolone results in decreased gap junction hemi-channel activity] which results in decreased export of Adenosine Triphosphate, in Hepatocytes, Cells, Cultured (PMID 28687253)
- Carbenoxolone promotes the reaction [Cadmium results in decreased gap junction-mediated intercellular transport], in Hepatocytes, Cell Line (PMID 26165643)
- Carbenoxolone results in decreased gap junction-mediated intercellular transport, in Hepatocytes, Cell Line (PMID 26165643)
- Carbenoxolone results in decreased gap junction-mediated intercellular transport, in Hepatocytes, Cells, Cultured (PMID 28687253)
- [Carbenoxolone results in decreased gap junction-mediated intercellular transport] inhibits the reaction [Cadmium results in increased positive regulation of cell killing], in Hepatocytes, Cell Line (PMID 26165643)
- Carbenoxolone inhibits the reaction [3'-O-(4-benzoyl)benzoyladenosine 5'-triphosphate results in increased glutamate secretion, neurotransmission], in Cerebral Cortex, Synaptosomes (PMID 26071109)
- Carbenoxolone inhibits the reaction [Ethanol results in increased glutathione metabolic process], in Gastric Mucosa (PMID 24337826)
- Carbenoxolone inhibits the reaction [[Ethanol results in increased glutathione metabolic process] which results in decreased abundance of Glutathione], in Gastric Mucosa (PMID 24337826)
- Carbenoxolone results in increased negative regulation of response to ethanol, in Stomach (PMID 24337826)
- Carbenoxolone inhibits the reaction [[Oxygen deficiency co-treated with Glucose deficiency] results in decreased plasma membrane organization], in CA1 Region, Hippocampal, Neurons (PMID 25966616)
- 1,2-bis(2-aminophenoxy)ethane N,N,N',N'-tetraacetic acid acetoxymethyl ester inhibits the reaction [Carbenoxolone promotes the reaction [Cadmium results in increased positive regulation of cell death]], in Hepatocytes, Cell Line (PMID 26165643)
- Carbenoxolone promotes the reaction [Cadmium results in increased positive regulation of cell death], in Hepatocytes, Cell Line (PMID 26165643)
- 1,2-bis(2-aminophenoxy)ethane N,N,N',N'-tetraacetic acid acetoxymethyl ester inhibits the reaction [Carbenoxolone inhibits the reaction [Cadmium results in increased positive regulation of cytosolic calcium ion concentration]], in Hepatocytes, Cell Line (PMID 26165643)
- 1,2-bis(2-aminophenoxy)ethane N,N,N',N'-tetraacetic acid acetoxymethyl ester inhibits the reaction [Carbenoxolone promotes the reaction [Cadmium results in increased positive regulation of cytosolic calcium ion concentration]], in Hepatocytes, Cell Line (PMID 26165643)
- Carbenoxolone promotes the reaction [Cadmium results in increased positive regulation of cytosolic calcium ion concentration], in Hepatocytes, Cell Line (PMID 26165643)
- Carbenoxolone inhibits the reaction [[Oxygen deficiency co-treated with Glucose deficiency] results in increased positive regulation of mitochondrial membrane potential], in CA1 Region, Hippocampal, Interneurons, GABAergic Neurons (PMID 25966616)
- Carbenoxolone results in increased positive regulation of mucus secretion, in Stomach (PMID 24337826)
